ModelSEED biochemistry: compounds

Micheliolide (cpd06402): formula C15H20O3, charge 0, mass 248.0; SMILES C=C1C(=O)O[C@H]2[C@H]1CCC(C)=C1CC[C@@](C)(O)[C@@H]12; InChIKey RDJAFOWISVMOJY-PWNZVWSESA-N; KEGG C09507
Microhelenin A (cpd06403): formula C15H18O4, charge 0, mass 262.0; SMILES C=C1C(=O)O[C@@H]2C[C@@H](C)[C@@H]3[C@H]4CC(=O)[C@@]3(CO4)C[C@H]12; InChIKey UAYKGHBWLFRCCG-CBPBZNKLSA-N; KEGG C09508
Microhelenin C (cpd06404): formula C20H26O5, charge 0, mass 346.0; SMILES C/C=C(\C)C(=O)O[C@H]1[C@@H]2[C@H](C)C(=O)O[C@@H]2C[C@@H](C)[C@@H]2C=CC(=O)[C@]21C; InChIKey KUPPZVXLWANEJJ-YFVRYKHXSA-N; KEGG C09509
Microlenin (cpd06405): formula C29H34O7, charge 0, mass 494.0; SMILES C=C1C(=O)O[C@@H]2C[C@@H](C)[C@@H]3[C@@H]4CC(=O)[C@@]3(C[C@H]12)[C@@]1(C4)C(=O)O[C@@H]2C[C@@H](C)[C@@H]3C=CC(=O)[C@@]3(C)[C@@H](O)[C@@H]21; InChIKey DYQPBOQOSSSYTE-QDFFCYFNSA-N; KEGG C09510
Mikanolide (cpd06406): formula C15H14O6, charge 0, mass 290.0; SMILES C=C1C(=O)O[C@H]2C[C@]3(C)O[C@H]3[C@@H]3O[C@@H]3C3=C[C@@H](OC3=O)[C@H]12; InChIKey JRZGAAFGODYEEA-ATNXOXLHSA-N; KEGG C09511
Molephantin (cpd06407): formula C19H22O6, charge 0, mass 346.0; SMILES C=C(C)C(=O)O[C@H]1C/C(C)=C/C(=O)/C=C(/C)[C@H](O)[C@H]2OC(=O)C(=C)[C@@H]21; InChIKey LXINRHXYVUTAMQ-UKKSPWLWSA-N; KEGG C09512
Molephantinin (cpd06408): formula C20H24O6, charge 0, mass 360.0; SMILES C=C1C(=O)O[C@H]2[C@H]1[C@@H](OC(=O)/C(C)=C/C)C/C(C)=C/C(=O)/C=C(/C)[C@@H]2O; InChIKey VUURQISRHJCAJY-CXRMMEALSA-N; KEGG C09513
Multigilin (cpd06409): formula C20H24O6, charge 0, mass 360.0; SMILES C=C1C(=O)O[C@@H]2[C@H](O)[C@@H](C)[C@@H]3C=CC(=O)[C@@]3(C)[C@@H](OC(=O)/C(C)=C\C)[C@H]12; InChIKey UQFKZAAOUCMTRM-NMEMHIFPSA-N; KEGG C09514
Multiradiatin (cpd06410): formula C20H22O6, charge 0, mass 358.0; SMILES C=C1C(=O)O[C@@H]2C(=O)[C@@H](C)[C@@H]3C=CC(=O)[C@@]3(C)[C@@H](OC(=O)C=C(C)C)[C@H]12; InChIKey AUJNARNSAAQNAK-WWHLYTOASA-N; KEGG C09515
Multistatin (cpd06411): formula C20H22O6, charge 0, mass 358.0; SMILES C=C1C(=O)O[C@@H]2C(=O)[C@@H](C)[C@@H]3C=CC(=O)[C@@]3(C)[C@@H](OC(=O)/C(C)=C/C)[C@H]12; InChIKey YPIMMVOHCVOXKT-SHJUBZLESA-N; KEGG C09516
Niveusin C (cpd06412): formula C20H26O7, charge 0, mass 378.0; SMILES C=C1C(=O)O[C@@H]2/C=C(/C)[C@@]3(O)C[C@H](O)[C@@](C)(C[C@@H](OC(=O)/C(C)=C\C)[C@@H]12)O3; InChIKey WGVJNQGTZSPMCY-BZHZVRAUSA-N; KEGG C09517
Nobilin (cpd06413): formula C20H26O5, charge 0, mass 346.0; SMILES C=C1C(=O)O[C@@H]2/C=C(/C)[C@@H](O)C/C=C(\C)C[C@H](OC(=O)/C(C)=C\C)[C@@H]12; InChIKey QFINJHBXXJQKPB-YVRWQVCISA-N; KEGG C09518
Oblongolide (cpd06414): formula C14H20O2, charge 0, mass 220.0; SMILES C[C@H]1CC[C@H]2[C@@H](C=C[C@@H]3COC(=O)[C@@]32C)C1; InChIKey ZSRQNNNSHRCNQE-HNRZYHPDSA-N; KEGG C09519
Onopordopicrin (cpd06415): formula C19H24O6, charge 0, mass 348.0; SMILES C=C(CO)C(=O)O[C@H]1C/C(C)=C/CC/C(CO)=C/[C@H]2OC(=O)C(=C)[C@H]12; InChIKey NOZAJYKZMCFNFG-WULVTUHRSA-N; KEGG C09520
Orizabin (cpd06416): formula C19H26O7, charge 0, mass 366.0; SMILES C=C1C(=O)O[C@@H]2/C=C(/C)[C@@]3(O)C[C@H](O)[C@@](C)(C[C@@H](OC(=O)C(C)C)[C@@H]12)O3; InChIKey RHVYFOFKEZHFKR-GIKWLFIVSA-N; KEGG C09521
Ovatifolin (cpd06417): formula C17H22O5, charge 0, mass 306.0; SMILES C=C1C(=O)O[C@@H]2/C=C(\C)CC/C=C(\COC(C)=O)C[C@@H](O)[C@@H]12; InChIKey XFJQSSRNKXJHCG-KZTFHYRBSA-N; KEGG C09522
Parthenin (cpd06418): formula C15H18O4, charge 0, mass 262.0; SMILES C=C1C(=O)O[C@@H]2[C@H]1CC[C@H](C)[C@]1(O)C=CC(=O)[C@@]21C; InChIKey LLQCRTZROWMVOL-JISBIHODSA-N; KEGG C09523
Broussonin C (cpd06419): formula C20H24O3, charge 0, mass 312.0; SMILES CC(C)=CCc1cc(CCCc2cc(O)cc(O)c2)ccc1O; InChIKey HTNHTFRNGHVXBF-UHFFFAOYSA-N; KEGG C09524
Paucin (cpd06420): formula C23H32O10, charge 0, mass 468.0; SMILES C=C1C(=O)O[C@@H]2C[C@@H](C)[C@@H]3[C@@H](O[C@@H]4O[C@H](COC(C)=O)[C@@H](O)[C@H](O)[C@H]4O)CC(=O)[C@@]3(C)C[C@H]12; InChIKey GUDGKGBWXIZDPA-ZOWPBZTMSA-N; KEGG C09525
1-Peroxyferolide (cpd06421): formula C17H22O7, charge 0, mass 338.0; SMILES C=C1C(=O)O[C@H]2[C@H]1[C@H](OC(C)=O)CC(=C)[C@H](OO)CC[C@@]1(C)O[C@H]21; InChIKey IHYLMNWQQGXGJT-TYVJZBCKSA-N; KEGG C09526
Phantomolin (cpd06422): formula C21H26O6, charge 0, mass 374.0; SMILES C=C(C)C(=O)O[C@H]1C/C(C)=C\[C@@]2(OCC)C=C(C)[C@H](O2)[C@H]2OC(=O)C(=C)[C@@H]21; InChIKey YNGLXZUKGYZCFL-YUZMFRNZSA-N; KEGG C09527
Picrotin (cpd06423): formula C15H18O7, charge 0, mass 310.0; SMILES CC(C)(O)[C@@H]1[C@H]2OC(=O)[C@@H]1[C@]1(O)C[C@H]3O[C@]34C(=O)O[C@H]2[C@]14C; InChIKey RYEFFICCPKWYML-QCGISDTRSA-N; KEGG C09528
Picrotoxinin (cpd06424): formula C15H16O6, charge 0, mass 292.0; SMILES C=C(C)[C@@H]1[C@H]2OC(=O)[C@@H]1[C@]1(O)C[C@H]3O[C@]34C(=O)O[C@H]2[C@]14C; InChIKey PIMZUZSSNYHVCU-YKWPQBAZSA-N; KEGG C09529
Pleniradin (cpd06425): formula C15H20O4, charge 0, mass 264.0; SMILES C=C1C(=O)O[C@@H]2C=C(C)[C@@H]3[C@@H](C[C@H]12)[C@](C)(O)C[C@@H]3O; InChIKey VNPALOJXXXSTCR-VZGVWICMSA-N; KEGG C09530
Plenolin (cpd06426): formula C15H20O4, charge 0, mass 264.0; SMILES C[C@@H]1C[C@H]2OC(=O)[C@@H](C)[C@H]2[C@H](O)[C@]2(C)C(=O)C=C[C@@H]12; InChIKey ICKWITMQEROMDG-ZIXXKTFOSA-N; KEGG C09531
Polhovolide (cpd06427): formula C23H32O8, charge 0, mass 436.0; SMILES CC(=O)O[C@@]1(C)C[C@H](OC(=O)C(C)C)[C@@H]2[C@@H](OC(=O)[C@@]2(C)OC(C)=O)[C@@H]2C(C)=CC[C@H]21; InChIKey YNZANXMCWKBMJS-JMFNMADFSA-N; KEGG C09532
Provincialin (cpd06428): formula C27H34O10, charge 0, mass 518.0; SMILES C=C1C(=O)O[C@@H]2/C=C(/C)[C@@H](OC(C)=O)C/C=C(\C)C[C@@H](OC(=O)/C(=C/CO)COC(=O)/C(=C/C)CO)[C@@H]12; InChIKey RQCXPCGOVWKZCE-UUFJRKJUSA-N; KEGG C09533
Pseudoivalin (cpd06429): formula C15H20O3, charge 0, mass 248.0; SMILES C=C1C(=O)O[C@@H]2CC(C)=C3CC[C@@](C)(O)[C@@H]3C[C@H]12; InChIKey CLYBLORMANTURF-RGCMKSIDSA-N; KEGG C09534
Pycnolide (cpd06430): formula C20H28O6, charge 0, mass 364.0; SMILES C=C1C(=O)O[C@H](/C=C(\C)CO)[C@H]1[C@@H](C/C(C)=C/CO)OC(=O)/C(C)=C\C; InChIKey GHEIESSKOYFMTB-XSBMVCGPSA-N; KEGG C09535
Pyrethrosin (cpd06431): formula C17H22O5, charge 0, mass 306.0; SMILES C=C1C(=O)O[C@H]2C[C@@]3(C)O[C@@H]3CC/C(C)=C/[C@@H](OC(C)=O)[C@H]12; InChIKey JJMLQAVFDJXJAL-AWZCNKNJSA-N; KEGG C09536
Quadrone (cpd06432): formula C15H20O3, charge 0, mass 248.0; SMILES CC1(C)C[C@]23[C@@H]4COC(=O)[C@H]2CC[C@H]1[C@@H]3CC4=O; InChIKey BBIDMUQZCCGABN-UXSWQMMLSA-N; KEGG C09537
Radiatin (cpd06434): formula C19H24O6, charge 0, mass 348.0; SMILES C=C(C)C(=O)O[C@H]1[C@H]2[C@H](OC(=O)[C@H]2C)[C@H](O)[C@@H](C)[C@@H]2C=CC(=O)[C@]21C; InChIKey UAGDSHSRQZJWSQ-HYJBFAGTSA-N; KEGG C09539
Ridentin (cpd06435): formula C15H20O4, charge 0, mass 264.0; SMILES C=C1CC[C@H]2C(=C)C(=O)O[C@@H]2/C=C(\C)[C@@H](O)C[C@H]1O; InChIKey KQCHEWVHXSAJIA-RNFGUGDUSA-N; KEGG C09540
Isoboldine (cpd06436): formula C19H21NO4, charge 0, mass 327.0; SMILES COc1cc2c(cc1O)C[C@H]1c3c(cc(OC)c(O)c3-2)CCN1C; InChIKey LINHZVMHXABQLB-ZDUSSCGKSA-N; synonyms (+)-Isoboldine; (S)-Isoboldine; 2,10-Dimethoxy-6aalpha-aporphine-1,9-diol; 6aalpha-Aporphine-1,9-diol, 2,10-dimethoxy-; KEGG C09541; reaction: (+)-Reticuline => 3 H+ + Isoboldine (rxn12106)
Salonitenolide (cpd06437): formula C15H20O4, charge 0, mass 264.0; SMILES C=C1C(=O)O[C@@H]2/C=C(\CO)CC/C=C(\C)C[C@H](O)[C@@H]12; InChIKey BLDTUWFMPJJRPR-PNQYDXICSA-N; KEGG C09542
Isochondrodendrine (cpd06438): formula C36H40N2O6, charge 2, mass 596.0; SMILES COc1cc2c3c(c1O)Oc1ccc(cc1)C[C@@H]1c4c(cc(OC)c(O)c4Oc4ccc(cc4)C[C@H]3[NH+](C)CC2)CC[NH+]1C; InChIKey XIOGHHPVBVXQIV-VSGBNLITSA-P; KEGG C09543
Santamarin (cpd06439): formula C15H20O3, charge 0, mass 248.0; SMILES C=C1C(=O)O[C@@H]2[C@H]3C(C)=CC[C@@H](O)[C@]3(C)CC[C@@H]12; InChIKey PLSSEPIRACGCBO-PFFFPCNUSA-N; KEGG C09544
beta-Santonin (cpd06440): formula C15H18O3, charge 0, mass 246.0; SMILES CC1=C2[C@H]3OC(=O)[C@H](C)[C@@H]3CC[C@@]2(C)C=CC1=O; InChIKey XJHDMGJURBVLLE-OMSPQPPYSA-N; KEGG C09545
Isococculidine (cpd06441): formula C18H24NO2, charge 1, mass 285.0; SMILES COc1ccc2c(c1)[C@]13C[C@@H](OC)C=C[C@H]1CC[NH+]3CC2; InChIKey FWXCNFQLKQCXQP-ZVZYQTTQSA-O; synonyms Erythrinan, 1,2-didehydro-3,15-dimethoxy-, (3-beta)-; KEGG C09546
Saupirin (cpd06442): formula C19H22O6, charge 0, mass 346.0; SMILES C=C(CO)C(=O)OC1CC(=C)C2CC(O)C(=C)C2C2OC(=O)C(=C)C12; InChIKey KHSCYOFDKADJDJ-UHFFFAOYSA-N; KEGG C09547
Scorpioidin (cpd06443): formula C16H20O4, charge 0, mass 276.0; SMILES C=C1C(=O)O[C@H]2C/C(C)=C/CC/C(C(=O)OC)=C/C[C@H]12; InChIKey OXZSJXCNOUZXAQ-SOVPUBKQSA-N; KEGG C09548
Isocorydine (cpd06444): formula C20H24NO4, charge 1, mass 341.0; SMILES COc1ccc2c(c1O)-c1c(OC)c(OC)cc3c1[C@H](C2)[NH+](C)CC3; InChIKey QELDJEKNFOQJOY-ZDUSSCGKSA-O; KEGG C09549
Isothebaine (cpd06445): formula C19H22NO3, charge 1, mass 311.0; SMILES COc1cc2c3c(c1O)-c1c(cccc1OC)C[C@@H]3[NH+](C)CC2; InChIKey RQCOQZNIQLKGTN-ZDUSSCGKSA-O; KEGG C09550
Spicatin (cpd06446): formula C27H32O10, charge 0, mass 516.0; SMILES C=C1C(=O)O[C@@H]2[C@H]3C(C)=C[C@@H](OC(C)=O)[C@H]3[C@@]3(CO3)C[C@@H](OC(=O)/C(=C/C)COC(=O)/C(=C/C)CO)[C@@H]12; InChIKey KECRQSRAHLUNQU-ILTWLPKVSA-N; KEGG C09551
Stramonin B (cpd06447): formula C15H18O4, charge 0, mass 262.0; SMILES C[C@H]1CC[C@@H]2[C@@H](OC(=O)[C@]23CO3)[C@]2(C)C(=O)C=C[C@@H]12; InChIKey AYSAVJUPCHRCGO-ODHINMQUSA-N; KEGG C09552
Jatrorrhizine (cpd06448): formula C20H19NO4, charge 0, mass 338.0; SMILES COc1cc2c(cc1O)=CCN1C=c3c(OC)c(OC)ccc3=CC=21; InChIKey CRVVJCPUQVHXFM-UHFFFAOYSA-N; KEGG C09553; MetaCyc CPD-19603
Tagitinin F (cpd06449): formula C19H24O6, charge 0, mass 348.0; SMILES C=C1C(=O)O[C@@H]2/C=C(/C)[C@@]3(O)C=C[C@@](C)(C[C@@H](OC(=O)C(C)C)[C@@H]12)O3; InChIKey XJUPOHKZSDZNBE-QDHYIOMWSA-N; KEGG C09554
Tamaulipin A (cpd06451): formula C15H20O3, charge 0, mass 248.0; SMILES C=C1C(=O)O[C@H]2/C=C(\C)C[C@H](O)/C=C(\C)CC[C@H]12; InChIKey GDAPCCXIJOBGFV-LHJHVDGASA-N; KEGG C09556
Tenulin (cpd06452): formula C17H22O5, charge 0, mass 306.0; SMILES C[C@@H]1C[C@@H]2OC(=O)[C@]3(C)[C@H]2[C@@H](OC3(C)O)[C@]2(C)C(=O)C=C[C@@H]12; InChIKey CNIULSUYTFOEHN-MEBIVNBJSA-N; KEGG C09557
Tetraneurin A (cpd06454): formula C17H22O6, charge 0, mass 322.0; SMILES C=C1C(=O)O[C@@H]2[C@H]1CC[C@H](COC(C)=O)[C@]1(O)CCC(=O)[C@@]21C; InChIKey DKYQYDPTWYXAFT-BEANVFONSA-N; KEGG C09559
Tetraneurin E (cpd06455): formula C17H24O6, charge 0, mass 324.0; SMILES C=C1C(=O)O[C@@H]2[C@H]1CC[C@H](CO)[C@]1(O)CC[C@H](OC(C)=O)[C@@]21C; InChIKey CLPRBVIHHFLWQY-SGXNCSQFSA-N; synonyms Ambrosanolide; KEGG C09560
Thapsigargin (cpd06456): formula C34H50O12, charge 0, mass 650.0; SMILES C/C=C(/C)C(=O)O[C@H]1C(C)=C2[C@H]([C@@H]1OC(=O)CCCCCCC)[C@@](C)(OC(C)=O)C[C@H](OC(=O)CCC)[C@@]1(O)[C@H]2OC(=O)[C@@]1(C)O; InChIKey IXFPJGBNCFXKPI-FSIHEZPISA-N; KEGG C09561; MetaCyc CPD-22234
Tomentosin (cpd06457): formula C15H20O3, charge 0, mass 248.0; SMILES C=C1C(=O)O[C@@H]2C[C@H](C)C(CCC(C)=O)=CC[C@H]12; InChIKey AVFIYMSJDDGDBQ-CUOATXAZSA-N; KEGG C09562
Trilobolide (cpd06458): formula C27H38O10, charge 0, mass 522.0; SMILES C/C=C(/C)C(=O)O[C@@H]1C[C@H]2C(=C1C)[C@@H]1OC(=O)[C@@](C)(O)[C@@]1(O)[C@@H](OC(=O)[C@@H](C)CC)C[C@]2(C)OC(C)=O; InChIKey FIAZIVNRHQWTPY-QAAPNFDWSA-N; KEGG C09563
Tulipinolide (cpd06459): formula C17H22O4, charge 0, mass 290.0; SMILES C=C1C(=O)O[C@@H]2/C=C(\C)CC/C=C(\C)C[C@H](OC(C)=O)[C@@H]12; InChIKey UPNVKIZABMRHNR-DUUXJKDPSA-N; KEGG C09564
Laurifine (cpd06460): formula C19H24NO3, charge 1, mass 314.0; SMILES COc1ccc2c(c1)-c1cc(OC)c(OC)cc1CC[NH2+]CC2; InChIKey QTERLNHMRBRQSX-UHFFFAOYSA-O; KEGG C09565
epi-Tulipinolide (cpd06461): formula C17H22O4, charge 0, mass 290.0; SMILES C=C1C(=O)O[C@@H]2/C=C(\C)CC/C=C(\C)C[C@@H](OC(C)=O)[C@@H]12; InChIKey UPNVKIZABMRHNR-PWCAFIOLSA-N; KEGG C09566
Liriodenine (cpd06462): formula C17H9NO3, charge 0, mass 275.0; SMILES O=C1c2ccccc2-c2c3c(cc4ccnc1c24)OCO3; InChIKey MUMCCPUVOAUBAN-UHFFFAOYSA-N; synonyms Oxoushinsunine; KEGG C09567
epi-Tulipinolide diepoxide (cpd06463): formula C17H22O6, charge 0, mass 322.0; SMILES C=C1C(=O)O[C@H]2[C@H]1[C@H](OC(C)=O)C[C@@]1(C)O[C@@H]1CC[C@@]1(C)O[C@H]21; InChIKey WVJZWGBZQIZLSZ-KLGRDHRDSA-N; KEGG C09568
Longifolonine (cpd06464): formula C17H15NO4, charge 0, mass 297.0; SMILES COc1cc2c(cc1O)C(C(=O)c1ccc(O)cc1)=NCC2; InChIKey XUPKMHYGWVWELF-UHFFFAOYSA-N; KEGG C09569